5-methyltetrahydrofolate
Rattus norvegicus, Comparative Toxicogenomics Database, MeSH C005984

5-methyltetrahydrofolate results in decreased activity of protein:
- Slc19a1 (PMID 14612385)

Interactions in context:
- GNMT protein binds to 5-methyltetrahydrofolate (PMID 17158459)
- 5-methyltetrahydrofolate inhibits the reaction [SLC19A1 protein affects the transport of Methotrexate] (PMID 14612385)
